OptFlux repository model AraGEM: L-Ornithine transporter
Organism: Arabidopsis thaliana
2 reactions.

1. TCM31
   L-Ornithine_c [cytosol] <=> L-Ornithine_m [mitochondrion]

2. TCP29
   L-Ornithine_c [cytosol] <=> L-Ornithine_p [plastid]